Kinase: Camkk2 (calcium/calmodulin-dependent protein kinase kinase 2, beta)
Species: Mus musculus
Database: PhosphoSitePlus kinase-substrate dataset
Notation: residue and position, then seven residues on each side, with modifiable residues in lower case

Substrates (2):
- Prkaa2 (protein kinase, AMP-activated, alpha 2 catalytic subunit): T172 sDGEFLRtsCGsPNY in Pkinase (in vivo and in vitro, human kinase)
- Prkaa1 (protein kinase, AMP-activated, alpha 1 catalytic subunit): T183 sDGEFLRtsCGsPNY in Pkinase (in vivo)
